Curated chemical-gene interactions, Comparative Toxicogenomics Database
Organism: Homo sapiens

Interactions in context:
- SCARB1 protein results in increased transport of the compound (PMID 16816107)

Compound: HDL cholesteryl ester (MeSH C059714)
